Pathway figure: Improving the Health-Benefits of Kales (Brassica oleracea L. var. acephala DC) through the Application of Controlled Abiotic Stresses: A Review
Paper: Improving the Health-Benefits of Kales (Brassica oleracea L. var. acephala DC) through the Application of Controlled Abiotic Stresses: A Review. Erika Ortega-Hernández, et al. Plants (Basel). 2021 Dec;10(12):2629. PMC8706317, F2
Candidate Homo sapiens genes, from OCR of the figure and alias matching: KEAP1, SFN, AR

Caption: Regulatory mechanism of sulforaphane Keap1-Nrf2-ARE signaling pathway and induction phase II metabolic enzyme expression. Under normal circumstances, Nrf2 binds to Keap1 in the cytoplasm and undergoes ubiquitin-mediated degradation. Under SFN treatment or ROS attack, Nrf2 is activated though the MAPK, PIK3, and PKC signaling pathways, and translocated to the nucleus, where it binds to the promoter ARE region of the target genes and activates the expression of phase II metabolic enzymes. ARE: Antioxidant response element; MAPK: Mitogen-activated protein kinase; PI3K: Phosphatidylinositol 3-kinase; PKC: Protein kinase C; ROS: reactive oxygen species; SFN: Sulforaphane; sMaf: small Maf transcription factors; GST: Glutathione S-transferase; GR: Glutathione reductase; AR: Aldehyde reductase; UGT: Uridine 5′-diphospho (UDP)-glucuronosyltransferase; NQO: NAD[P]H:quinone oxidoreductase []. Figure created with BioRender.com (accessed on 20 October 2021).
